3,4-dihydroxy-L-phenylalanine ammonia-lyase (3,4-dihydroxyphenylpropanoate-forming)
KEGG reaction R08846

[Equation]
3,4-Dihydroxy-L-phenylalanine + NADH + H+ <=> 3,4-Dihydroxyphenylpropanoate + NAD+ + Ammonia

[Compounds]
* NAD+ (C00003, C21H28N7O14P2)
* NADH (C00004, C21H29N7O14P2)
* Ammonia (C00014, NH3)
* H+ (C00080, H)
* 3,4-Dihydroxy-L-phenylalanine (C00355, C9H11NO4)
* 3,4-Dihydroxyphenylpropanoate (C10447, C9H10O4)

[Substrate-product pairs]
* NAD+ / NADH (RC00001)
* 3,4-Dihydroxy-L-phenylalanine / 3,4-Dihydroxyphenylpropanoate (RC02368)

[Pathways]
* Tyrosine metabolism (map00350)

[Enzymes]
* 3,4-dihydroxyphenylalanine reductive deaminase (EC 4.3.1.22)

[Cross-references]
* RHEA: 24763
